Reaction: ATP:D-fructose-6-phosphate 2-phosphotransferase
KEGG reaction R02732

Equation:
ATP + beta-D-Fructose 6-phosphate <=> ADP + beta-D-Fructose 2,6-bisphosphate

Compounds:
* ATP (C00002, C10H16N5O13P3)
* ADP (C00008, C10H15N5O10P2)
* beta-D-Fructose 2,6-bisphosphate (C00665, C6H14O12P2)
* beta-D-Fructose 6-phosphate (C05345, C6H13O9P)

Substrate-product pairs:
* ATP / ADP (RC00002)
* beta-D-Fructose 2,6-bisphosphate / beta-D-Fructose 6-phosphate (RC00152)

Enzymes:
* 6-phosphofructo-2-kinase (EC 2.7.1.105)

Orthologs:
* 6-phosphofructo-2-kinase (PFK, K00900): budding yeast PFK26, PFK27

Cross-references:
* RHEA: 15656
